54 reactions in ModelSEED biochemistry, ordered through shared intermediates.

1. UDP-glucose:N-acylsphingosine D-glucosyltransferase (rxn01088): UDP-glucose + Ceramide <=> UDP + H+ + Glucocerebroside. EC 2.4.1.80
2. unnamed reaction (rxn44259): Glucocerebroside + UDP-D-galactopyranose <=> UDP + H+ + Lactosyl-Ceramides. EC 2.4.1.274
3. lactosylceramide beta-acetylglucosaminyltransferase (rxn17559): UDP-N-acetylglucosamine + Lactosyl-Ceramides <=> UDP + H+ + Ceramidetrihexoside. EC 2.4.1.206
4. UDPgalactose:N-acetyl-D-glucosaminyl-1,3-D-galactosyl-1,4-D-glucosylceramide beta-D-galactosyltransferase (rxn03162): UDP-galactose + Ceramidetrihexoside <=> UDP + H+ + Lc4Cer. EC 2.4.1.86
5. unnamed reaction (rxn40733): CMP-N-acetylneuraminate + Lc4Cer <=> CMP + H+ + sLc4Cer. EC 2.4.99.9
6. unnamed reaction (rxn45399): CMP-N-acetylneuraminate + sLc4Cer <=> CMP + H+ + 36-isoLD1
7. glucosylceramide synthase (rxn19284): H+ + Ceramides + UDP-GLUCOSE <=> UDP + Glucosyl-Ceramides. EC 2.4.1.80
8. UDP-Gal:glucosylceramide beta1->4galactosyltransferase (rxn22401): UDP-galactose + Glucosyl-Cermaides <=> UDP + H+ + Lactosyl-Ceramides. EC 2.4.1.274
9. UDP-galactose:lactosylceramide 4II-alpha-D-galactosyltransferase (rxn17579): UDP-galactose + Lactosyl-Ceramides <=> UDP + H+ + Trihexosylceramide. EC 2.4.1.228
10. UDP-N-Acetyl-D-galactosamine:D-galactosyl-1,4-D-galactosyl-1,4--D-glucosylceramide beta-N-acetyl-D-galactosaminyltransferase (rxn03905): UDP-N-acetyl-D-galactosamine + Trihexosylceramide <=> UDP + H+ + Globoside. EC 2.4.1.79
11. UDP-N-acetyl-D-galactosamine:N-acetyl-D-galactosaminyl-1,3-D-galactosyl-1,4-D-galactosyl-1,4-D-glucosylceramide alpha-N-acetylgalactosaminyltransferase (rxn02920): UDP-N-acetyl-D-galactosamine + Globoside <=> UDP + H+ + Forssman hapten. EC 2.4.1.88
12. CMP-N-acetylneuraminate:alpha-N-acetylneuraminyl-2,3-beta-D-galactoside alpha-2,8-N-acetylneuraminyltransferase (rxn03184): CMP-N-acetylneuraminate + GD1a <=> CMP + H+ + GT1a. EC 2.4.99.-, 2.4.99.8
13. R05114 (rxn03464): CMP-N-acetylneuraminate + GT1b <=> CMP + H+ + GQ1. EC 2.4.99.-
14. R05116 (rxn03466): CMP-N-acetylneuraminate + GD1b <=> CMP + H+ + GT1b. EC 2.4.99.2, 2.4.99.4
15. CMP-N-acetylneuraminate:alpha-N-acetylneuraminyl-2,3-beta-D-galactoside alpha-2,8-N-acetylneuraminyltransferase (rxn06735): CMP-N-acetylneuraminate + GM3 <=> CMP + H+ + GD3. EC 2.4.99.8
16. unnamed reaction (rxn41155): GD3 + UDP-GalNAc <=> UDP + H+ + Ganglioside-GD2. EC 2.4.1.92
17. unnamed reaction (rxn46960): UDP-D-galactopyranose + Ganglioside-GD2 <=> UDP + H+ + GD1b
18. poly-N-acetyllactosamine extension enzyme (rxn17537): UDP-N-acetylglucosamine + Lactotetraosylceramides <=> UDP + H+ + N-ACETYL-D-GLUCOSAMINYL-13-BETA-D-GALAC. EC 2.4.1.163
19. unnamed reaction (rxn44446): N-ACETYL-D-GLUCOSAMINYL-13-BETA-D-GALAC + UDP-D-galactopyranose <=> UDP + H+ + Neolactohexaosylceramides
20. unnamed reaction (rxn41967): CMP-N-acetylneuraminate + Neolactohexaosylceramides <=> CMP + H+ + Sialyl-23-neolactohexaosylceramides. EC 2.4.99.6
21. GM2 synthase (rxn17617): UDP-N-acetyl-D-galactosamine + GM3 <=> UDP + H+ + CPD-1100. EC 2.4.1.92
22. uridine diphosphogalactose-ceramide galactosyltransferase (rxn19760): UDP-galactose + CPD-1100 <=> UDP + H+ + CPD-7188. EC 2.4.1.62
23. CMP-N-acetylneuraminate:D-galactosyl-N-acetyl-D-galactosaminyl-(N-acetylneuraminyl)-D-galactosyl-D-glucosylceramide N-acetylneuraminyltransferase (rxn17631): CMP-N-acetylneuraminate + CPD-7188 <=> CMP + H+ + GD1a. EC 2.4.99.2
24. SAT-3 (rxn17629): CMP-N-acetylneuraminate + Lactotetraosylceramides <=> CMP + H+ + ACETYLNEURAMINYL-23-BETA-D-GALACTOSYL-ET. EC 2.4.99.10
25. CMP-sialic acid:lactosylceramide sialyltransferase (rxn17630): CMP-N-acetylneuraminate + Lactosyl-Ceramides <=> CMP + H+ + Neu5Ac-alpha2->6Gal-beta1->4Glc-beta1->1'Cer. EC 2.4.99.11
26. cytidine monophosphoacetylneuraminate-lactosylceramide alpha2,3- sialyltransferase (rxn17637): CMP-N-acetylneuraminate + Lactosyl-Ceramides <=> CMP + H+ + GM3. EC 2.4.99.9
27. unnamed reaction (rxn48227): GM3 + UDP-GalNAc <=> UDP + H+ + CPD-1100
28. unnamed reaction (rxn42404): CPD-1100 + UDP-D-galactopyranose <=> UDP + H+ + CPD-7188
29. alpha-(1->2)-L-fucosyltransferase (rxn19748): GUANOSINE_DIPHOSPHATE_FUCOSE + Lactotetraosylceramides <=> GDP + H+ + III2-a-Fucosyllactotetraosylceramides. EC 2.4.1.69
30. lactotriosylceramide beta-1,4-galactosyltransferase (rxn22636): UDP-galactose + Ceramidetrihexoside <=> UDP + H+ + Lactotetraosylceramides. EC 2.4.1.-
31. 2.4.99.10-RXN.e (rxn37931): CMP-N-acetylneuraminate + D-Galactosyl-1,4-N-acetyl-beta-D-glucosaminyl-1,3-beta-D-galactosyl- 1,4-beta-D-glucosylceramide <=> CMP + H+ + ACETYLNEURAMINYL-23-BETA-D-GALACTOSYL-ET. EC 2.4.99.10
32. unnamed reaction (rxn40931): Lc4Cer + GDP-beta-L-fucose <=> GDP + H+ + III2-a-Fucosyllactotetraosylceramides. EC 2.4.1.69
33. unnamed reaction (rxn41015): Ceramidetrihexoside + UDP-D-galactopyranose <=> UDP + H+ + D-Galactosyl-1,4-N-acetyl-beta-D-glucosaminyl-1,3-beta-D-galactosyl- 1,4-beta-D-glucosylceramide. EC 2.4.1.275
34. unnamed reaction (rxn42272): UDP-N-acetylglucosamine + D-Galactosyl-1,4-N-acetyl-beta-D-glucosaminyl-1,3-beta-D-galactosyl- 1,4-beta-D-glucosylceramide <=> UDP + H+ + N-ACETYL-D-GLUCOSAMINYL-13-BETA-D-GALAC. EC 2.4.1.149
35. unnamed reaction (rxn41864): GDP-beta-L-fucose + SSEA3 <=> GDP + H+ + Globo-H
36. unnamed reaction (rxn42111): GA2 + UDP-D-galactopyranose <=> UDP + H+ + CPD-19631. EC 2.4.1.62
37. unnamed reaction (rxn45548): CMP-N-acetylneuraminate + CPD-19631 <=> CMP + H+ + Ganglioside-GM1b
38. unnamed reaction (rxn46293): CMP-N-acetylneuraminate + Ganglioside-GM1b <=> CMP + H+ + Ganglioside-GD1c
39. unnamed reaction (rxn42491): Globoside + UDP-GalNAc <=> UDP + H+ + Forssman hapten. EC 2.4.1.88
40. unnamed reaction (rxn43528): CMP-N-acetylneuraminate + Ganglioside-GQ1c <=> CMP + H+ + Ganglioside-GP1c
41. unnamed reaction (rxn43808): Lactosyl-Ceramides + UDP-GalNAc <=> UDP + H+ + GA2
42. unnamed reaction (rxn43984): CMP-N-acetylneuraminate + GD3 <=> CMP + H+ + NeuAc-alpha2->8NeuAc-alpha2->8NeuAc2->3LacCer
43. unnamed reaction (rxn44343): NeuAc-alpha2->8NeuAc-alpha2->8NeuAc2->3LacCer + UDP-GalNAc <=> UDP + H+ + Ganglioside-GT2
44. unnamed reaction (rxn46021): UDP-D-galactopyranose + Ganglioside-GT2 <=> UDP + H+ + Ganglioside-GT1c
45. unnamed reaction (rxn47939): CMP-N-acetylneuraminate + Ganglioside-GT1c <=> CMP + H+ + Ganglioside-GQ1c
46. unnamed reaction (rxn44253): CMP-N-acetylneuraminate + D-Galactosyl-1,4-N-acetyl-beta-D-glucosaminyl-1,3-beta-D-galactosyl- 1,4-beta-D-glucosylceramide <=> CMP + H+ + Ganglioside-6-LM1
47. unnamed reaction (rxn44647): Trihexosylceramide + UDP-GalNAc <=> UDP + H+ + Globoside. EC 2.4.1.79
48. unnamed reaction (rxn47794): Globoside + UDP-D-galactopyranose <=> UDP + H+ + SSEA3
49. unnamed reaction (rxn46852): CMP-N-acetylneuraminate + SSEA3 <=> CMP + H+ + SSEA4
50. unnamed reaction (rxn46192): UDP-N-acetylglucosamine + Neolactohexaosylceramides <=> UDP + H+ + Neolactoheptaosylceramides
51. unnamed reaction (rxn47012): UDP-D-galactopyranose + Neolactoheptaosylceramides <=> UDP + H+ + Neolactooctaosylceramides
52. unnamed reaction (rxn47692): CMP-N-acetylneuraminate + Neolactooctaosylceramides <=> CMP + H+ + Neu-23-neolactoheptaosylceramides
53. unnamed reaction (rxn46504): Lactosyl-Ceramides + UDP-D-galactopyranose <=> UDP + H+ + Trihexosylceramide. EC 2.4.1.228
54. unnamed reaction (rxn48357): Ceramidetrihexoside + UDP-D-galactopyranose <=> UDP + H+ + Lc4Cer

These steps belong to the MetaCyc pathway superpathway of glycosphingolipids biosynthesis.
Classes: Sphingolipid Biosynthesis; Fatty Acid and Lipid Biosynthesis
Contains: ganglio-series glycosphingolipids biosynthesis; globo-series glycosphingolipids biosynthesis; lacto-series glycosphingolipids biosynthesis; neolacto-series glycosphingolipids biosynthesis